Possible Homo sapiens genes, matched automatically to the figure's text: RP1, BAG3, RP2, CASP7, ZBP1, GLUL, PYCARD, MICE, CASP8, DFFA, DFFB, CASP3, FAS, GAS2, ACIN1, TRADD, LMNA, FADD, CRIPT, MAP3K7, IKBKE, MAP2K7, MAP4K4, AIFM1, BCL2, TGFBR2

Caption: Site‐specific protein phosphorylation map of death receptor signaling pathways in response to chronic ethanol in C57BL/6 and Rip3‐deficient mice. A regulated phosphorylation pathway/network of TNFα/TNFR1 signaling was constructed based on Ingenuity Pathway Analysis and literature searches to illustrate the effects of chronic ethanol on the major pathways of DR signaling in (A) C57BL/6 and (B) Rip3 −/− mice. The map includes DR signaling pathways affected by ethanol (Figure ), including apoptosis, NF‐κB, p38 MAPK, SAPK/JNK, and necroptosis. Phosphoproteins containing phosphorylation sites displaying statistical significance p < 0.05 changes in abundance ranging from 1.2‐fold to 8‐fold were included and annotated with their phosphorylation sites, color‐coded to indicate significant increases (red), decreases (green), or no change (black) in phosphorylation responses. DR, death receptor; JNK, c‐Jun N‐terminal kinase; MAPK, mitogen‐activated protein kinase; NF‐κB, nuclear factor kappa B; Rip3, receptor‐interacting protein kinase 1; SAPK, stress‐activated protein kinase; TNF, tumor necrosis factor; TNFR, tumor necrosis factor receptor
Paper: Phosphoproteomics identifies pathways underlying the role of receptor‐interaction protein kinase 3 in alcohol‐associated liver disease and uncovers apoptosis signal‐regulating kinase 1 as a target. Vaibhav Singh, et al. Hepatol Commun. 2022 Aug;6(8):2022-2041. PMC9315126, F5
Pathway figure: Phosphoproteomics identifies pathways underlying the role of receptor‐interaction protein kinase 3 in alcohol‐associated liver disease and uncovers apoptosis signal‐regulating kinase 1 as a target
